Organism: Mycoplasma mycoides subsp. mycoides SC (strain CCUG 32753 / NCTC 10114 / PG1)

Sub-pathway: D-glyceraldehyde 3-phosphate and glycerone phosphate from D-glucose
Step 2 of 4: Glucose-6-phosphate isomerase, gene pgi (MSC_0505), UniProt Q6MTA3, EC 5.3.1.9
  alpha-D-glucose 6-phosphate = beta-D-fructose 6-phosphate [RHEA:11816]
  Location: Cytoplasm
  Function: Catalyzes the reversible isomerization of glucose-6-phosphate to fructose-6-phosphate.
  Evidence for the pathway: by sequence model

Sub-pathway: D-glyceraldehyde 3-phosphate from glycerone phosphate
Step 1 of 1: Triosephosphate isomerase, gene tpiA (MSC_0823), UniProt Q6MSF2, EC 5.3.1.1
  D-glyceraldehyde 3-phosphate = dihydroxyacetone phosphate [RHEA:18585]
  Location: Cytoplasm
  Function: Involved in the gluconeogenesis. Catalyzes stereospecifically the conversion of dihydroxyacetone phosphate (DHAP) to D-glyceraldehyde-3-phosphate (G3P).
  Evidence for the pathway: by sequence model

Sub-pathway: pyruvate from D-glyceraldehyde 3-phosphate
Step 2 of 5: Phosphoglycerate kinase, gene pgk (MSC_0678), UniProt P62415, EC 2.7.2.3
  (2R)-3-phosphoglycerate + ATP = (2R)-3-phospho-glyceroyl phosphate + ADP [RHEA:14801]
  Location: Cytoplasm
  Evidence for the pathway: by sequence model
Step 3 of 5: 2,3-bisphosphoglycerate-independent phosphoglycerate mutase, gene gpmI (MSC_0825), UniProt Q6MSF0, EC 5.4.2.12
  (2R)-2-phosphoglycerate = (2R)-3-phosphoglycerate [RHEA:15901]
  Cofactors: Mn(2+)
  Evidence for the pathway: by sequence model
Step 4 of 5: Enolase, gene eno (MSC_0253), UniProt Q6MTZ2, EC 4.2.1.11
  (2R)-2-phosphoglycerate = phosphoenolpyruvate + H2O [RHEA:10164]
  Cofactors: Mg(2+)
  Location: Cytoplasm. Secreted. Cell surface
  Evidence for the pathway: by sequence model

Pathway: glycolysis (carbohydrate degradation) in Mycoplasma mycoides subsp. mycoides SC (strain CCUG 32753 / NCTC 10114 / PG1).
